Waardenburg Anophthalmia Syndrome
Organism: Homo sapiens
Source: DisGeNet, disease

Members (2):
- PAX3, SMOC1